Co(I)-[glycine betaine-specific corrinoid protein] (cpd43099) in ModelSEED biochemistry

Formed in:
- Tetrahydrofolate + methyl-Co(III)-[glycine betaine-specific corrinoid protein] <=> H+ + 5-Methyltetrahydrofolate + Co(I)-[glycine betaine-specific corrinoid protein] (rxn55995)
- CoM + methyl-Co(III)-[glycine betaine-specific corrinoid protein] <=> H+ + Methyl CoM + Co(I)-[glycine betaine-specific corrinoid protein] (rxn55996)
Consumed in:
- H+ + BET + Co(I)-[glycine betaine-specific corrinoid protein] <=> Dimethylglycine + methyl-Co(III)-[glycine betaine-specific corrinoid protein] (rxn55994)